Signed signalling graph, receptors to effectors. Organism: Homo sapiens.

- DCC NTN1 activates (+) PLCG1; PTK2; UNC5D DCC; UNC5D PTPN11
- EPHA2 (any of EPHA2, EPHA1, EPHA3, EPHA4, EPHA5, EPHA7, EPHA8, EPHA6) activates (+) NGEF; RASA1; ABL1; EFNA1
- EFNA1 (any of EFNA1, EFNA2, EFNA3, EFNA4, EFNA5) activates (+) RASA1; FYN
- FYN activates (+) Host-virus interaction
- FES activates (+) DPYSL2 DPYSL5; PLXNA1 RHOD; PLXNA1 NRP1
- ABL1 activates (+) ENAH; ROBO1; ROBO2
- PTK2 activates (+) UNC5D DCC; UNC5D PTPN11; SRC
- SRC activates (+) UNC5D DCC; UNC5D PTPN11
- EFNB1 RGS3 (any of EFNB1, EFNB2, EFNB3, RGS3) activates (+) EPHB1; NCK2
- EFNB1 RGS3 (any of EFNB1, EFNB2, EFNB3, RGS3) inhibits (-) GNAI1
- NCK2 activates (+) PTK2
- PTK2 activates (+) Angiogenesis
- EPHB1 (any of EPHB1, EPHB2, EPHB3, EPHB4, EPHB6) activates (+) NGEF; RASA1; ABL1
- ABL1 activates (+) ENAH
- RASA1 inhibits (-) HRAS
- HRAS (any of HRAS, KRAS, NRAS) activates (+) MAPK1
- MAPK1 (any of MAPK1, MAPK3) activates (+) Apoptosis
- NGEF activates (+) RHOA
- NGEF inhibits (-) CDC42; RAC1
- RAC1 (any of RAC1, RAC2, RAC3) activates (+) PAK4
- PAK4 (any of PAK4, PAK1, PAK2, PAK3, PAK6, PAK5) activates (+) CDC42
- CDC42 activates (+) Cell cycle
- RHOA activates (+) ROCK1
- ROCK1 (any of ROCK1, ROCK2) activates (+) Apoptosis / Biological rhythms
- SEMA4F (any of SEMA4F, SEMA4D, SEMA4B, SEMA4C, SEMA4G, SEMA4A) activates (+) ARHGEF12 PLXNB2; MET PLXNB2; PLXNB2 RND1
- PLXNB2 RND1 (any of PLXNB2, PLXNB1, PLXNB3, RND1) activates (+) RHOA
- PLXNB2 RND1 (any of PLXNB2, PLXNB1, PLXNB3, RND1) inhibits (-) RRAS; RAC1
- MET PLXNB2 (any of MET, PLXNB2, PLXNB1, PLXNB3) inhibits (-) RRAS; RAC1
- ARHGEF12 PLXNB2 (any of ARHGEF12, PLXNB2, PLXNB1, PLXNB3) activates (+) RHOA
- ARHGEF12 PLXNB2 (any of ARHGEF12, PLXNB2, PLXNB1, PLXNB3) inhibits (-) RRAS; RAC1
- PAK4 (any of PAK4, PAK1, PAK2, PAK3, PAK6, PAK5) activates (+) Apoptosis
- RRAS activates (+) RHOA
- RHOA activates (+) RAF1
- FYN activates (+) CDK5; PLXNA1 RHOD; PLXNA1 NRP1
- CDK5 activates (+) DPYSL2 DPYSL5
- DCC NCK1 DCC activates (+) PLCG1; PTK2
- PTK2 activates (+) SRC; FYN
- FYN activates (+) CDC42; RAC1
- FYN inhibits (-) RHOA
- SRC activates (+) CDC42; RAC1
- RAC1 (any of RAC1, RAC2, RAC3) activates (+) ABLIM3; NCK1 PAK4
- CDC42 activates (+) ABLIM3; NCK1 PAK4
- NCK1 PAK4 (any of NCK1, PAK4, PAK1, PAK2, PAK3, PAK6, PAK5) activates (+) Translation regulation / Apoptosis
- PLCG1 (any of PLCG1, PLCG2) activates (+) calcium atom
- calcium atom activates (+) PPP3CA
- PPP3CA (any of PPP3CA, PPP3CB, PPP3CC, PPP3R1, PPP3R2) activates (+) NFATC2
- NFATC2 (any of NFATC2, NFATC3, NFATC4) activates (+) Transcription regulation / Differentiation
- DCC NTN1 activates (+) UNC5D DCC; UNC5D PTPN11
- UNC5D PTPN11 (any of UNC5D, UNC5B, UNC5C, UNC5A, PTPN11) activates (+) Apoptosis
- UNC5D DCC (any of UNC5D, UNC5B, UNC5C, UNC5A, DCC) activates (+) Apoptosis
- SLIT2 activates (+) ROBO1; ROBO2
- SLIT1 activates (+) ROBO1; ROBO2
- ROBO2 activates (+) NCK2 PAK4; SRGAP2
- SEMA7A activates (+) ITGB1; PLXNC1
- ITGB1 activates (+) PTK2
- PTK2 activates (+) MAPK1
- SEMA3A (any of SEMA3A, SEMA3C, SEMA3D, SEMA3G, SEMA3F, SEMA3B, SEMA3E) activates (+) PLXNA1 RHOD; PLXNA1 NRP1
- PLXNA1 RHOD (any of PLXNA1, PLXNA2, PLXNA3, RHOD) activates (+) RAC1
- PLXNA1 RHOD (any of PLXNA1, PLXNA2, PLXNA3, RHOD) inhibits (-) RND1
- RND1 inhibits (-) RHOA
- RHOA activates (+) Cell cycle
- CXCL12 activates (+) CXCR4
- CXCR4 activates (+) GNAI1
- GNAI1 (any of GNAI1, GNAI2, GNAI3) activates (+) Cell cycle
- SHH activates (+) BOC; PTCH1
- PTCH1 activates (+) SMO
- SMO activates (+) calcium atom; PRKCA
- calcium atom activates (+) PRKCA
- PRKCA activates (+) ILK
- BOC activates (+) SMO
- SMO activates (+) FYN
- FYN (any of FYN, SRC) activates (+) Host-virus interaction / Cell cycle
- GSK3B activates (+) DPYSL2 DPYSL5
- DPYSL2 DPYSL5 activates (+) Neurogenesis
- ROBO3 inhibits (-) ROBO1
- ROBO1 activates (+) NCK2 PAK4; SRGAP2
- SRGAP2 (any of SRGAP2, SRGAP1, SRGAP3) inhibits (-) CDC42
- NCK2 PAK4 (any of NCK2, PAK4, PAK1, PAK2, PAK3, PAK6, PAK5) activates (+) RAC1
- RAC1 (any of RAC1, RAC2, RAC3) activates (+) Transcription regulation
- L1CAM activates (+) PLXNA1 NRP1
- PLXNA1 NRP1 (any of PLXNA1, PLXNA2, PLXNA3, NRP1) activates (+) RAC1
- PAK4 (any of PAK4, PAK1, PAK2, PAK3, PAK6, PAK5) activates (+) LIMK1
- LIMK1 (any of LIMK1, LIMK2) inhibits (-) CFL1
- BMP7 GDF7 activates (+) BMPR1B BMPR2
- BMPR1B BMPR2 activates (+) TRPC1; LIMK1
- LIMK1 inhibits (-) CFL1
- TRPC1 (any of TRPC1, TRPC3, TRPC4, TRPC5, TRPC6) activates (+) calcium atom
- PPP3CA (any of PPP3CA, PPP3CB, PPP3CC, PPP3R1, PPP3R2) activates (+) SSH1
- SSH1 (any of SSH1, SSH3, SSH2) activates (+) CFL1
- WNT4 activates (+) FZD3
- FZD3 activates (+) PIK3R5
- PIK3R5 (any of PIK3R5, PIK3CA, PIK3CB, PIK3CD, PIK3CG, PIK3R1, PIK3R2, PIK3R3) activates (+) PDK1
- PDK1 activates (+) PARD6A PRKCA; F2RL2 PRKCA
- F2RL2 PRKCA activates (+) GSK3B
- PARD6A PRKCA (any of PARD6A, PARD6G, PARD6B, PRKCA) activates (+) GSK3B
- GSK3B activates (+) Neurogenesis
- WNT5A (any of WNT5A, WNT5B) activates (+) RYK FZD3
- RYK FZD3 activates (+) calcium atom
- calcium atom activates (+) CAMK2A
- CAMK2A (any of CAMK2A, CAMK2B, CAMK2D, CAMK2G) activates (+) Neurogenesis

Genes (161): ABL1, ABLIM1, ABLIM2, ABLIM3, ARHGEF12, BMP7, BMPR1B, BMPR2, BOC, CAMK2A, CAMK2B, CAMK2D, CAMK2G, CDC42, CDK5, CFL1, CFL2, CXCL12, CXCR4, DCC, DPYSL2, DPYSL5, EFNA1, EFNA2, EFNA3, EFNA4, EFNA5, EFNB1, EFNB2, EFNB3, ENAH, EPHA1, EPHA2, EPHA3, EPHA4, EPHA5, EPHA6, EPHA7, EPHA8, EPHB1, EPHB2, EPHB3, EPHB4, EPHB6, F2RL2, FES, FYN, FZD3, GDF7, GNAI1, GNAI2, GNAI3, GSK3B, HRAS, ILK, ITGB1, KRAS, L1CAM, LIMK1, LIMK2, MAPK1, MAPK3, MET, NCK1, NCK2, NFATC2, NFATC3, NFATC4, NGEF, NRAS, NRP1, NTN1, PAK1, PAK2, PAK3, PAK4, PAK5, PAK6, PARD6A, PARD6B, PARD6G, PDK1, PIK3CA, PIK3CB, PIK3CD, PIK3CG, PIK3R1, PIK3R2, PIK3R3, PIK3R5, PLCG1, PLCG2, PLXNA1, PLXNA2, PLXNA3, PLXNB1, PLXNB2, PLXNB3, PLXNC1, PPP3CA, PPP3CB, PPP3CC, PPP3R1, PPP3R2, PRKCA, PTCH1, PTK2, PTPN11, RAC1, RAC2, RAC3, RAF1, RASA1, RGS3, RHOA, RHOD, RND1, ROBO1, ROBO2, ROBO3, ROCK1, ROCK2, RRAS, RYK, SEMA3A, SEMA3B, SEMA3C, SEMA3D, SEMA3E, SEMA3F, SEMA3G, SEMA4A, SEMA4B, SEMA4C, SEMA4D, SEMA4F, SEMA4G, SEMA7A, SHH, SLIT1, SLIT2, SMO, SRC, SRGAP1, SRGAP2, SRGAP3, SSH1, SSH2, SSH3, TRPC1, TRPC3, TRPC4, TRPC5, TRPC6, UNC5A, UNC5B, UNC5C, UNC5D, WNT4, WNT5A, WNT5B

Pathway: Axon guidance